ADAM21: pathway-derived functional interactions
Reactome functional interaction network. Organism: Homo sapiens.

- ADAM21 is functionally linked, without direction, to [same complex, shared input] B4GALT1, OVGP1, ZP1, ZP2, ZP3, ZP4.
- ADAM21 is functionally linked, without direction, to [same complex] ADAM2, ADAM20, ADAM30.